Regulated entity: CCL3
Type: protein
Organism: Homo sapiens
Identifier: P10147
Protein name: C-C motif chemokine 3

Curated causal relations that act on it:
- KAT6A (Histone acetyltransferase KAT6A) increases the expression of CCL3 by transcriptional regulation.
  Evidence (PMID 12771199; Homo sapiens, JURKAT cell): We further demonstrate that the histone acetyltransferase, MOZ, can activate the MIP-1a promoter in T-cells and that this activation is largely dependent upon the proximal RUNX site. Moreover, we show that co-expression of MOZ and RUNX1 can activate the MIP-1a promoter.
- RUNX1 (Runt-related transcription factor 1) increases the expression of CCL3 by transcriptional regulation.
  Evidence (PMID 12771199; Homo sapiens, JURKAT cell): We show that RUNX1 can specifically bind to both RUNX sites but that only the proximal RUNX site is essential for PMA/ PHA stimulation of the MIP-1a promoter in Jurkat T-cells. We also show that the endogenous MIP-1a promoter is constitutively bound by RUNX1.
- maraviroc (chemical) down-regulates CCL3 by chemical inhibition.
  Evidence (Other; Homo sapiens; Selleck)